TREX1
Organism: Homo sapiens

Complexes listed under this subunit:
1. TREX1 x4 [PDB; PDB:9o0y, PDB:9ava, PDB:8vl7, PDB:9o0x, PDB:7tqq, PDB:9o0w]